Amino Acids, Branched-Chain
Mus musculus, Comparative Toxicogenomics Database, MeSH D000597

Effects on cell and tissue processes:
- [perfluorooctane sulfonic acid affects regulation of cellular amino acid metabolic process] which results in increased abundance of Amino Acids, Branched-Chain, in Liver (PMID 31926186)
